Helicobacter pylori infection and Parkinson’s Disease: etiology, pathogenesis and levodopa bioavailability
Helicobacter pylori infection and Parkinson’s Disease: etiology, pathogenesis and levodopa bioavailability. Bang-rong Wei, et al. Immun Ageing. 2024;21:1. PMC10759355, F1

Potential mechanisms of the association of H. pylori infection with PD. (A) H. pylori virulence factors, such as LPS, CagA, VacA, and CGs, activate NF-kB or PI3K-AKT pathway to induce the production of pro-inflammatory factors of the T cells, which further stimulate glial cells, leading to neuronal injury. (B) VacA monomers assemble into oligomers and then translocate to the membranes of LEs, facilitating the entry of chloride ions into the lumen, which in turn enhances the activity of v-ATPase proton pump and reduces the intraluminal pH. Additionally, VacA induces apoptosis of epithelial cells that leads to “leaky gut” and increases the permeability of the blood-brain barrier, eventually impact nerve cells. (C) H. pylori infection cause SIBO, leading to the impairment of mitochondrial function and subsequent hindrance of ATP production and calcium influx, which are crucial for maintaining neuronal activity. Moreover, its virulence factor, VacA, can enter mitochondria and stimulate the release of cytochrome c from these organelles, further leading to mitochondrial impairment. Abbreviations: PD: Parkinson’s disease; CagA: Cytotoxin-related gene A; VacA: Vacuolar cytotoxin A; Ure: Urease; LPS: Lipopolysaccharide; TLR4: Toll-like receptor 4; LBP: Lipopolysaccharide binding protein; CG: Cholesterol glucosides; LEs: Late endonuclear bodies

Candidate Homo sapiens genes, from OCR of the figure and alias matching: MYD88, TLR4, AGA
